Causal activity model. Organism: Mus musculus.

1. voltage-gated monoatomic anion channel activity, enabled by Vdac1 [PMID 8726225]
   ends in: mitochondrial intermembrane space
   occurs in: mitochondrial outer membrane
   part of: pyruvate decarboxylation to acetyl-CoA [PMID 8726225]
   starts from: cytosol
   provides input for step 3 (Mpc1 pyruvate transmembrane transporter activity); step 2 (Mpc2 pyruvate transmembrane transporter activity)

2. pyruvate transmembrane transporter activity, enabled by Mpc2 [PMID 22628554]
   ends in: mitochondrial matrix [PMID 22628554]
   occurs in: mitochondrial inner membrane [PMID 22628554]
   part of: pyruvate decarboxylation to acetyl-CoA [PMID 22628558]
   starts from: mitochondrial intermembrane space [PMID 22628554]
   provides input for step 6 (protein-containing complex pyruvate dehydrogenase (acetyl-transferring) activity); step 4 (protein-containing complex pyruvate dehydrogenase (acetyl-transferring) activity)

3. pyruvate transmembrane transporter activity, enabled by Mpc1 [PMID 22628554]
   ends in: mitochondrial matrix [PMID 22628554]
   occurs in: mitochondrial inner membrane [PMID 22628554]
   part of: pyruvate decarboxylation to acetyl-CoA [PMID 22628558]
   starts from: mitochondrial intermembrane space [PMID 22628554]
   provides input for step 6 (protein-containing complex pyruvate dehydrogenase (acetyl-transferring) activity); step 4 (protein-containing complex pyruvate dehydrogenase (acetyl-transferring) activity)

4. pyruvate dehydrogenase (acetyl-transferring) activity, enabled by protein-containing complex (made of Pdha2, Pdhb) [PMID 31536960]
   part of: pyruvate decarboxylation to acetyl-CoA [PMID 31536960]
   provides input for step 5 (Dlat dihydrolipoyllysine-residue acetyltransferase activity)

5. dihydrolipoyllysine-residue acetyltransferase activity, enabled by Dlat [PMID 27621431]
   part of: pyruvate decarboxylation to acetyl-CoA [PMID 27621431]

6. pyruvate dehydrogenase (acetyl-transferring) activity, enabled by protein-containing complex (made of Pdha1, Pdhb) [PMID 11708858, PMID 15569252, PMID 17314311]
   part of: pyruvate decarboxylation to acetyl-CoA [PMID 17314311, PMID 27621431]
   provides input for step 7 (Dlat dihydrolipoyllysine-residue acetyltransferase activity)

7. dihydrolipoyllysine-residue acetyltransferase activity, enabled by Dlat [PMID 27621431]
   part of: pyruvate decarboxylation to acetyl-CoA [PMID 27621431]
   provides input for step 8 (Dld dihydrolipoyl dehydrogenase (NADH) activity)

8. dihydrolipoyl dehydrogenase (NADH) activity, enabled by Dld [PMID 9405644]
   part of: pyruvate decarboxylation to acetyl-CoA [PMID 9405644]

9. dihydrolipoyl dehydrogenase (NADH) activity, enabled by Dld [PMID 9405644]
   part of: pyruvate decarboxylation to acetyl-CoA [PMID 9405644]

10. molecular adaptor activity, enabled by Pdhx [PMID 14638692]
   part of: pyruvate decarboxylation to acetyl-CoA [PMID 25356417, PMID 25525879]
Other statements:
- pyruvate dehydrogenase complex (made of Dlat, Dld, Pdhx, protein-containing complex (made of Pdha1, Pdhb)) [PMID 12108679, PMID 25525879]
- pyruvate dehydrogenase complex (made of Dlat, Dld, Pdhx, protein-containing complex (made of Pdha2, Pdhb)) [PMID 12108679, PMID 25525879, PMID 31536960, PMID 9405644]

Gene products: Dlat, Dld, Mpc1, Mpc2, Pdha1, Pdha2, Pdhb, Pdhx, Vdac1

Model: Pyruvate catabolic process 2 (Mouse)